NIMA (never in mitosis gene a)- related kinase (NEK) family
Class: enzyme

Members:
NIMA related kinase 1: NEK1 (NIMA related kinase 1)
NIMA related kinase 2: NEK2 (NIMA related kinase 2)
NIMA related kinase 3: NEK3 (NIMA related kinase 3)
NIMA related kinase 4: NEK4 (NIMA related kinase 4)
NIMA related kinase 5: NEK5 (NIMA related kinase 5)
NIMA related kinase 6: NEK6 (NIMA related kinase 6)
NIMA related kinase 7: NEK7 (NIMA related kinase 7)
NIMA related kinase 8: NEK8 (NIMA related kinase 8)
NIMA related kinase 9: NEK9 (NIMA related kinase 9)
NIMA related kinase 10: NEK10 (NIMA related kinase 10)
NIMA related kinase 11: NEK11 (NIMA related kinase 11)